Drug: Adeozast (JAN)
KEGG drug D09770
Also called: Acreozast (INN)

Properties:
  Formula: C15H14ClN3O6
  Exact mass: 367.0571
  Mol weight: 367.74

Efficacy:
  Antiasthmatic, Anti-inflammatory

Comment:
  Treatment of asthma and atopic dermatitis

Cross-references:
  CAS: 123548-56-1
  PubChem: 124490510
  LigandBox: D09770
